2-Sulfotrehalose
KEGG compound C20985
Also called: 2-O-Sulfo-alpha,alpha-trehalose

Properties:
- Formula: C12H22O14S
- Exact mass: 422.0730
- Mol weight: 422.36

Reactions:
- 3'-Phosphoadenylyl sulfate + alpha,alpha-Trehalose <=> Adenosine 3',5'-bisphosphate + 2-Sulfotrehalose (R10971, EC 2.8.2.37)
- Stearoyl-CoA + 2-Sulfotrehalose <=> 2-O-Sulfo-2'-stearoyl-alpha,alpha-trehalose + CoA (R12465, EC 2.3.1.288)
- Palmitoyl-CoA + 2-Sulfotrehalose <=> 2-O-Sulfo-2'-palmitoyl-alpha,alpha-trehalose + CoA (R12466, EC 2.3.1.288)

Cross-references:
- PubChem: 254741444
